Reaction: H2O + D-4-Hydroxyphenylglycine amide <-> NH3 + D-4-Hydroxyphenylglycine (SABIO-RK)
MetaNetX Reaction: MNXR133720

Escherichia coli: penicillin amidase (EC 3.5.1.11), pac (P06875). Source: The role of hydrophobic active-site residues in substrate specificity and acyl transfer activity of penicillin acylase (PMID 11985586).
  D-4-Hydroxyphenylglycine amide + H2O => NH3 + D-4-Hydroxyphenylglycine; recombinant; pH 7, 30 °C; Km(D-4-Hydroxyphenylglycine amide) 0.0117 M, kcat/Km(D-4-Hydroxyphenylglycine amide) 900 M^-1 s^-1, kcat 10.4 s^-1
  D-4-Hydroxyphenylglycine amide + H2O => NH3 + D-4-Hydroxyphenylglycine